23S-rRNA-adenine-2503 (cpd21949) in ModelSEED biochemistry

formula C10H11N5O10P2R2, charge -2; SMILES *OP(=O)([O-])OC[C@H]1O[C@@H](n2cnc3c(N)ncnc32)[C@H](O)[C@@H]1OP(=O)([O-])O*

Synonyms: adenine2503 in 23S rRNA

MetaCyc 23S-rRNA-adenine-2503

Consumed in:
- 2 S-Adenosyl-L-methionine + 23S-rRNA-adenine-2503 <=> S-Adenosyl-homocysteine + L-Methionine + 5'-Deoxyadenosine + 23S-rRNA-2-methyladenine2503 (rxn21969, EC 2.1.1.192)
- 2 S-Adenosyl-L-methionine + 23S-rRNA-adenine-2503 <=> S-Adenosyl-homocysteine + L-Methionine + 5'-Deoxyadenosine + 23S-rRNA-8-methyladenine2503 (rxn22928, EC 2.1.1.224)
- 2 S-Adenosyl-L-methionine + 23S-rRNA-adenine-2503 + 2 Reduced-2Fe-2S-Ferredoxins <=> S-Adenosyl-homocysteine + L-Methionine + 5'-Deoxyadenosine + 23S-rRNA-8-methyladenine2503 + 2 Oxidized-2Fe-2S-Ferredoxins (rxn46475, EC 2.1.1.224)
- 2 S-Adenosyl-L-methionine + 23S-rRNA-adenine-2503 + 2 Reduced-2Fe-2S-Ferredoxins <=> S-Adenosyl-homocysteine + L-Methionine + 5'-Deoxyadenosine + 23S-rRNA-2-methyladenine2503 + 2 Oxidized-2Fe-2S-Ferredoxins (rxn46764, EC 2.1.1.192)